NHEJ1-XRCC4 complex
Homo sapiens, CORUM

NHEJ1 (XLF) directly interacts with XRCC4 and stimulates XRCC4–DNA Ligase IV joining of DNA ends. The NHEJ1-XRCC4 complex functions independent of DNA Ligase IV in bridging DNA double-strand breaks.

Synonyms: XLF-XRCC4 complex
Functions: double-strand break repair via homologous recombination
Cell line: in vitro
Purification: electron microscopy; x-ray crystallography; electrophoretic mobility supershift assay
Reference: PMID 22287571

Subunits (2):
- NHEJ1 (non-homologous end joining factor 1): Non-homologous end-joining factor 1
- XRCC4 (X-ray repair cross complementing 4): DNA repair protein XRCC4
